ULK3 (Homo sapiens): relations recorded in PhosphoSitePlus

ULK3 controls phosphorylation of PIK3C3 [PMID 26118643, 33531625].